Proposed mechanisms by which RF can induce cross-linking of collagen molecules in the presence of UVA
Mechanisms of Corneal Tissue Cross-linking in Response to Treatment with Topical Riboflavin and Long-Wavelength Ultraviolet Radiation (UVA). A. Scott McCall, et al. Invest Ophthalmol Vis Sci. 2010 Jan;51(1):129-138. PMC2869064, F8

(A) Proposed mechanisms by which RF can induce cross-linking of collagen molecules in the presence of UVA. Pathway (a) is singlet oxygen-dependent, which produces imidazolone (compound 1). This short-lived intermediate can then react with an uncapped nucleophile (Nu). Pathway (b) invokes endogenous carbonyls (allysine) as a nucleophile in a subsidiary 1O2-dependent pathway. Pathway (c) suggests that a self-activation product of RF, 2,3-butanedione (compound 2) could be formed on excitation of the RF, yielding an additional 1O2 -dependent pathway that would react strongly with endogenous carbonyls. (B) Experimental gating of the putative reaction mechanisms. X represents the point along each of the three pathways at which the reactions would be blocked in those corneas treated with azide or with any of the carbonyl-capping protocols shown in A.
